L-threonine biosynthesis in Corynebacterium glutamicum (strain R)

Class: Amino-acid biosynthesis

Sub-pathway: L-threonine from L-aspartate
Step 4 of 5: Homoserine kinase, gene thrB (cgR_1263), UniProt A4QDE5, EC 2.7.1.39
  L-homoserine + ATP = O-phospho-L-homoserine + ADP + H(+) [RHEA:13985]
  Location: Cytoplasm
  Evidence for the pathway: by sequence model
